Transmethylation pathway
Adenosine Kinase: Exploitation for Therapeutic Gain. Detlev Boison. Pharmacol Rev. 2013 Jul;65(3):906-943. PMC3698936, F2

Transmethylation pathway. Adenosine is an obligatory end product of transmethylation reactions, including those catalyzed by DNA methyltransferases. If adenosine is not constantly removed by adenosine kinase, increased levels of adenosine drive the S-adenosylhomocysteine hydrolase reaction toward . SAH synthesis. SAH is a potent inhibitor of methyltransferases, which use SAM as methyl group (−CH3) donor.

Possible Homo sapiens genes, matched automatically to the figure's text: ACSM3, MFAP1
